hsa-miR-668-3p
Organism: Homo sapiens
Identifier: MIMAT0003881

Regulation collected from pathway and interaction resources:
1. HNF4A (Hepatocyte nuclear factor 4-alpha) induces transcription of hsa-miR-668-3p [TransmiR; PMID 23775631]